Reaction: 15,16-DiHODE (MNXM14009) = 15(16)-EpODE (MNXM9702) + H2O (WATER)
Mass and charge balanced.

The same reaction in each source database:
- MetaCyc: (9Z,12Z)-15,16-epoxyoctadeca-9,12-dienoate + H2O => 15,16-DiHODE
- ModelSEED: H2O + 15,16-epoxyoctadeca-9,12-dienoate = 15,16-dihydroxyoctadeca-9,12-dienoate

Names: RXN-12140.c; soluble epoxide hydrolase
EC numbers: 3.3.2.10 (soluble epoxide hydrolase)
Source identifiers: MetaCyc RXN-12140, ModelSEED rxn22460
MetaNetX MNXR117369
